L-leucine biosynthesis in Brucella ovis (strain ATCC 25840 / 63/290 / NCTC 10512)

Class: Amino-acid biosynthesis

Sub-pathway: L-leucine from 3-methyl-2-oxobutanoate
Step 2 of 4: 3-isopropylmalate dehydratase large subunit, gene leuC (BOV_1834), UniProt A5VSN3, EC 4.2.1.33
  (2R,3S)-3-isopropylmalate = (2S)-2-isopropylmalate [RHEA:32287]
  Cofactors: [4Fe-4S] cluster
  Function: Catalyzes the isomerization between 2-isopropylmalate and 3-isopropylmalate, via the formation of 2-isopropylmaleate.
  Evidence for the pathway: by sequence model
